Cyclopentolate Drug Metabolism Action Pathway (PW145077)

Organism: Homo sapiens
Category: Drug Action

Compounds and other labels in the diagram
Cyclopentolate